A drug

Properties:
Formula: C18H19FN2O3S
Exact mass: 362.1100
Mol weight: 362.42

Efficacy:
Antiparkinsonian, Dementia therapeutic agent

The drug described above: Landipirdine (USAN/INN)
KEGG drug D11157

Comment:
Treatment of Alzheimer's disease and Parkinson's disease

Cross-references:
CAS: 1000308-25-7
PubChem: 376219081
